# (S)-scoulerine,[reduced NADPH---hemoprotein reductase]:oxygen oxidoreductase [(S)-nandinine-forming]
KEGG reaction R11405

Equation:
(S)-Scoulerine + [Reduced NADPH---hemoprotein reductase] + Oxygen <=> (S)-Nandinine + [Oxidized NADPH---hemoprotein reductase] + 2 H2O

Compounds:
- H2O (C00001, H2O)
- Oxygen (C00007, O2)
- (S)-Scoulerine (C02106, C19H21NO4)
- [Reduced NADPH---hemoprotein reductase] (C03024)
- [Oxidized NADPH---hemoprotein reductase] (C03161)
- (S)-Nandinine (C21370, C19H19NO4)

Substrate-product pairs:
- (S)-Scoulerine / (S)-Nandinine (RC00925)

Enzymes:
- 1.14.99.1 prostaglandin-endoperoxide synthase (EC 1.14.19.73)

Cross-references:
- RHEA: 50367
